CircleMap display of the ErbB2 pathway
Inference of patient-specific pathway activities from multi-dimensional cancer genomics data using PARADIGM. Charles J. Vaske, et al. Bioinformatics. 2010 Jun 15;26(12):i237-i245. PMC2881367, F7

CircleMap display of the ErbB2 pathway. For each node, ER status, IPAs, expression data and copy-number data are displayed as concentric circles, from innermost to outermost, respectively. The apoptosis node and the ErbB2/ErbB3/neuregulin 2 complex node have circles only for ER status and for IPAs, as there are no direct observations of these entities. Each patient's data is displayed along one angle from the circle center to edge.

Automatic matches of the figure's words to Homo sapiens gene names (unchecked): ERBB2, AKT1, ERBB3, NRG2, MTOR
